Autointegration results in viral DNA circles

Organism: Homo sapiens
Source: Reactome R-HSA-177539

Part of: Integration of provirus

In this pathway, the viral integration machinery uses a site within the viral DNA as an integration target. This results in a covalent rearrangment of the viral DNA. The resulting DNA forms are not substrates for integration.
It has been suggested that the cellular BAF protein binds to viral DNA and diminishes autointegration by coating and condensing the viral DNA, thereby making it a less efficient integration target.
Evidence (PubMed): 9465049, 7937898

Steps (the source gives no order):

Step 1. Suicidal integration leading to inverted circle formation
Following the integrase-mediated strand transfer reaction of autointegration, the integration complex must be disassembled and the gapped intermediate repaired, just as in normal integration.
Reaction: IN bound to sticky 3' ends of viral DNA in PIC -> viral PIC proteins + Autointegrated viral DNA as an inverted circle + 2 IN (Integrase) (P04585) protein (gag-pol)
Takes place in: nucleoplasm
Where:
  IN bound to sticky 3' ends of viral DNA in PIC = complex of VIF (P69723) protein, p6 protein, HMGA1, IN bound to sticky 3' ends of viral DNA, VPR (P69726) protein, PSIP1, MA, BANF1, VPU (P05919) protein, REV (P04618) protein
  p6 protein = any of p6 (P04591) (gag), p6 (P04585) (gag-pol)
  IN bound to sticky 3' ends of viral DNA = complex of viral DNA with 3' sticky ends, 2 IN (Integrase) (P04585) protein (gag-pol)
  viral DNA with 3' sticky ends = complex of viral plus strand DNA with sticky 3' end, viral minus strand DNA with sticky 3' end
  MA = any of MA (P04591) protein (gag), MA (P04585) protein (gag-pol)
  viral PIC proteins = complex of VIF (P69723) protein, p6 protein, HMGA1, VPR (P69726) protein, PSIP1, MA, BANF1, VPU (P05919) protein, REV (P04618) protein
  Autointegrated viral DNA as an inverted circle = complex of viral plus strand DNA (full-length), viral minus strand DNA (full-length)
Evidence (PubMed): 1834863, 8883604
Follows, from another pathway: Import of PIC to the Host Nucleus (in Integration of provirus)

Step 2. Suicidal integration leading to smaller circles of viral DNA
Following the integrase-mediated strand transfer reaction of autointegration, the integration complex must be disassembled and the gapped intermediate repaired, just as in normal integration.
Reaction: IN bound to sticky 3' ends of viral DNA in PIC -> viral PIC proteins + Autointegrated viral DNA as smaller circles + 2 IN (Integrase) (P04585) protein (gag-pol)
Takes place in: nucleoplasm
Where:
  Autointegrated viral DNA as smaller circles = complex of viral plus strand DNA (full-length), viral minus strand DNA (full-length)
Evidence (PubMed): 1834863, 8883604
Follows, from another pathway: Import of PIC to the Host Nucleus (in Integration of provirus)

Participating genes (3): BANF1, HMGA1, PSIP1
HIV-1 M:B_HXB2R genes: gag, gag-pol, rev, vif, vpr, vpu